# PIAS3-SMAD3-P300 complex

Organism: Homo sapiens

## Subunits
Histone acetyltransferase p300 (EP300, UniProt Q09472), EC 2.3.1.48. Functions as histone acetyltransferase and regulates transcription via chromatin remodeling. Acetylates all four core histones in nucleosomes. Histone acetylation gives an epigenetic tag for transcriptional activation. Mediates cAMP-gene regulation by binding specifically to phosphorylated CREB protein. Also functions as acetyltransferase for nonhistone targets. Acetylates 'Lys-131' of ALX1 and acts as its coactivator in the presence of CREBBP. Acetylates SIRT2 and is proposed to indirectly increase the transcriptional activity of TP53 through acetylation and subsequent attenuation of SIRT2 deacetylase function. Acetylates HDAC1 leading to its inactivation and modulation of transcription. Acts as a TFAP2A-mediated transcriptional coactivator in presence of CITED2. Plays a role as a coactivator of NEUROD1-dependent transcription of the secretin and p21 genes and controls terminal differentiation of cells in the intestinal epithelium. Promotes cardiac myocyte enlargement. Can also mediate transcriptional repression. Binds to and may be involved in the transforming capacity of the adenovirus E1A protein. In case of HIV-1 infection, it is recruited by the viral protein Tat. Regulates Tat's transactivating activity and may help inducing chromatin remodeling of proviral genes. Acetylates FOXO1 and enhances its transcriptional activity.
E3 SUMO-protein ligase PIAS3 (PIAS3, UniProt Q9Y6X2), EC 6.3.2.-. Functions as an E3-type small ubiquitin-like modifier (SUMO) ligase, stabilizing the interaction between UBE2I and the substrate, and as a SUMO-tethering factor. Plays a crucial role as a transcriptional coregulation in various cellular pathways, including the STAT pathway and the steroid hormone signaling pathway. Involved in regulating STAT3 signaling via inhibiting STAT3 DNA-binding and suppressing cell growth. Enhances the sumoylation of MTA1 and may participate in its paralog-selective sumoylation.
Mothers against decapentaplegic homolog 3 (SMAD3, UniProt P84022). Receptor-regulated SMAD (R-SMAD) that is an intracellular signal transducer and transcriptional modulator activated by TGF-beta (transforming growth factor) and activin type 1 receptor kinases. Binds the TRE element in the promoter region of many genes that are regulated by TGF-beta and, on formation of the SMAD3/SMAD4 complex, activates transcription. Also can form a SMAD3/SMAD4/JUN/FOS complex at the AP-1/SMAD site to regulate TGF-beta-mediated transcription. Has an inhibitory effect on wound healing probably by modulating both growth and migration of primary keratinocytes and by altering the TGF-mediated chemotaxis of monocytes. This effect on wound healing appears to be hormone-sensitive. Regulator of chondrogenesis and osteogenesis and inhibits early healing of bone fractures. Positively regulates PDPK1 kinase activity by stimulating its dissociation from the 14-3-3 protein YWHAQ which acts as a negative regulator.